Pathway figure: Notch Signaling Pathway and Associated MiRNAs: Notch signaling is triggered by the interaction of Notch receptors with ligands on neighbouring cells
Paper: Regulatory roles of microRNAs in signaling pathways and their biomarker potential in prostate cancer. Hossein Kalarestaghi, et al. Cancer Cell Int. 2026;26(NA). PMC13059467, F3
Candidate Homo sapiens genes, from OCR of the figure and alias matching: NOTCH1, NOTCH2, NOTCH3, NOTCH4, CSHL1, RBPJ, SMPX, JAG1, MIR34A, MIR628

Caption: The Notch Signaling Pathway and Associated MiRNAs: Notch signaling is triggered by the interaction of Notch receptors with ligands on neighbouring cells. Activation induces cleavage of Notch, releasing the Notch intracellular domain (NICD) via the γ-secretase complex. The NICD then translocates to the nucleus to activate transcription of Notch target genes
